MNXR203660: reaction in the MetaNetX namespace

Reaction: AH2 (MNXM1105763) + 3',5'-diiodo-L-thyronine (MNXM741807) = iodide (MNXM1371248) + 3'-iodo-L-thyronine (MNXM1371319) + A (MNXM35)
Not balanced or not checked.
Compounds:
- AH2 (MNXM1105763; chebi:17499), H4*, charge 0, SMILES [H][*]([H])([H])[H]
- 3',5'-diiodo-L-thyronine (MNXM741807; chebi:195762), C15H13I2NO4, charge 0, SMILES [NH3+][C@@H](CC1=CC=C(OC2=CC(I)=C(O)C(I)=C2)C=C1)C(=O)[O-]
- iodide (MNXM1371248; chebi:16382), I, charge -1, SMILES [I-]
- 3'-iodo-L-thyronine (MNXM1371319; chebi:232695), C15H14INO4, charge 0, SMILES [NH3+][C@@H](CC1=CC=C(OC2=CC=C(O)C(I)=C2)C=C1)C(=O)[O-]
- A (MNXM35; chebi:13193), H4*, charge 0, SMILES [H][*]([H])([H])[H]

The same reaction in each source database:
- Rhea 82899: 3'-iodo-L-thyronine + iodide + A + H(+) = 3',5'-diiodo-L-thyronine + AH2
